Target: 5-HT1A receptor
Class: G protein-coupled receptor
Family: 5-Hydroxytryptamine receptors
Genes: human HTR1A; mouse Htr1a; rat Htr1a

Ligands:
Endogenous: 5-hydroxytryptamine (agonist, full agonist; pKi 9.1-9.7; human; PMID 1386736, 9760039, 10431754, 9550290, 9205951, 15628665)
Approved drug: apomorphine (agonist, partial agonist; pKi 6.9; human; PMID 12388666)
Approved drug: aripiprazole (agonist, partial agonist; pKi 8.2; human; PMID 12784105)
Approved drug: asenapine (agonist, full agonist; pKi 8.0-8.3; human; PMID 9760039, 8935801)
Approved drug: bromocriptine (agonist, partial agonist; pKi 7.9; human; PMID 12388666)
Approved drug: buspirone (agonist, partial agonist; pKi 7.7-8.0; human; PMID 1386736, 9760039, 9550290)
Approved drug: cabergoline (agonist, full agonist; pKi 7.7; human; PMID 12388666)
Approved drug: clozapine (agonist, full agonist; pKi 6.8-6.9; human; PMID 9760039, 8935801, 9732398)
Approved drug: eletriptan (agonist, full agonist; pKi 7.4; human; PMID 10193663)
Approved drug: flibanserin (agonist; pKi 9.0; human; PMID 12177684)
Approved drug: frovatriptan (agonist; pKi 7.2; human; PMID 9986723)
Approved drug: lisuride (agonist, full agonist; pKi 9.7-9.8; human; PMID 9550290, 9205951, 12388666)
Approved drug: lurasidone (agonist, partial agonist; pKi 8.2; rat; PMID 20404009)
Approved drug: naratriptan (agonist, full agonist; pKi 7.1-7.6; human; PMID 9205951, 10193663)
Approved drug: olanzapine (agonist, full agonist; pKi 5.6-5.8; human; PMID 9760039, 8935801)
Approved drug: pergolide (agonist, partial agonist; pKi 8.7; human; PMID 12388666)
Approved drug: quetiapine (agonist, full agonist; pKi 6.5-6.6; human; PMID 9760039, 8935801)
Approved drug: rizatriptan (agonist, full agonist; pKi 6.4; human; PMID 10193663)
Approved drug: sumatriptan (agonist, full agonist; pKi 6.0; human; PMID 10193663)
Approved drug: terguride (agonist, partial agonist; pKi 8.5; human; PMID 12388666)
Approved drug: vilazodone (agonist, partial agonist; pIC50 9.5; human; PMID 15341484)
Approved drug: vilazodone (agonist, partial agonist; pKi 9.7; human; PMID 19499624)
Approved drug: vortioxetine (agonist, partial agonist, non-selective; pKi 7.8; human; PMID 21486038)
Approved drug: xanomeline (agonist, full agonist; pKi 7.2; human; PMID 9884068)
Approved drug: ziprasidone (agonist, partial agonist; pKi 7.9-8.9; human; PMID 9760039, 8935801)
Approved drug: zolmitriptan (agonist, full agonist; pKi 6.6; human; PMID 10193663)
Approved drug: chlorpromazine (antagonist; pKi 6.2; human; PMID 9760039)
Approved drug: fluspirilene (antagonist; pKi 7.2; human; PMID 8935801)
Approved drug: haloperidol (antagonist; pKi 5.7-5.8; human; PMID 9760039, 9067310, 8935801, 9732398)
Approved drug: iloperidone (antagonist; pKi 7.0; human; PMID 11750183)
Approved drug: iloperidone (antagonist; pKi 6.8; rat; PMID 8997630)
Approved drug: ketanserin (antagonist; pKi 5.0; human; PMID 1386736)
Approved drug: mesoridazine (antagonist; pKi 7.0; human; PMID 15357957)
Approved drug: pimozide (antagonist; pKi 6.8; human; PMID 9760039)
Approved drug: pindolol (antagonist; pKi 8.1; human; PMID 9550290)
Approved drug: pizotifen (antagonist; pKi 7.4; human; PMID 9205951)
Approved drug: risperidone (antagonist; pKi 6.2; rat; PMID 8997630)
Approved drug: risperidone (antagonist; pKi 6.4-6.5; human; PMID 9760039, 8935801)
Approved drug: sertindole (antagonist; pKi 6.4-6.6; human; PMID 9760039, 8935801)
Approved drug: thioridazine (antagonist; pKi 7.1; human; PMID 9760039)
Approved drug: yohimbine (antagonist; pKi 7.3; human; PMID 10611634)
Approved drug: zotepine (antagonist; pKi 6.5; human; PMID 8935801)
(R)-UH 301 (agonist, partial agonist; pKi 8.6; human; PMID 9760039)
1-naphthylpiperazine (agonist, full agonist; pKi 8.0; human; PMID 9397179)
5-CT (agonist, full agonist; pKi 9.4-10.3; human; PMID 1386736, 9760039, 9550290, 9205951)
7-methoxy-1-naphthylpiperazine (agonist, full agonist; pKi 8.6; human; PMID 9397179)
8-OH-DPAT (agonist, full agonist, selective; pKi 8.4-9.4; human; PMID 1386736, 9760039, 9550290, 15628665, 9495870, 10611634, 12527336, 9067310)
BMY-14802 (agonist, full agonist; pKi 7.2; human; PMID 9760039)
BMY-7378 (agonist, partial agonist; pIC50 6.8-8.0; human; PMID 9048968)
BRL-15572 (agonist, partial agonist; pKi 7.7; human; PMID 9303567)
CP 93129 (agonist, full agonist; pKi 6.1; human; PMID 9205951)
EMDT (agonist, full agonist; pKi 6.8; human; PMID 10715164)
FG-5893 (agonist, full agonist; pKi 8.7; human; PMID 9760039)
GR 127935 (agonist, partial agonist; pKi 7.1-7.2; human; PMID 9397179, 9303567)
L-694,247 (agonist, full agonist; pKi 9.3; human; PMID 9205951)
L-772,405 (agonist, full agonist; pIC50 7.2; human; PMID 10585208)
LP-12 (agonist; pKi 7.2; human; PMID 17649988)
LP-211 (agonist; pKi 6.7; human; PMID 18800769)
LP-44 (agonist; pKi 7.3; human; PMID 17649988)
LY 165,163 (agonist, full agonist; pKi 8.9; human; PMID 9760039)
LY293284 (agonist, full agonist; pKi 10.1; human; PMID 11101361)
LY334370 (agonist, full agonist; pKi 7.8; human; PMID 15900510)
LY344864 (agonist, full agonist; pKi 6.3; human; PMID 9395253)
Lysergide (agonist, full agonist; pKi 9.0; human; PMID 12213075)
NLX-101 (agonist, full agonist, selective; pKi 8.6; human; PMID 19154445)
RU 24969 (agonist, full agonist; pKi 9.0; human; PMID 9760039)
S 16924 (agonist, partial agonist; pKi 8.4; human; PMID 9732398)
S-14506 (agonist, full agonist; pKi 9.6-9.7; human; PMID 9760039, 9550290)
S-14671 (agonist, full agonist; pKi 10.2-10.5; human; PMID 9760039, 9550290)
S-15535 (agonist, partial agonist; pKi 9.2; human; PMID 9550290)
SB 216641 (agonist, partial agonist; pKi 6.3; human; PMID 9303567)
U92016A (agonist, full agonist; pKi 9.7; human; PMID 7965808)
[3H]8-OH-DPAT (agonist, full agonist; pKd 6.0-9.4; human; PMID 10431754, 9550290, 15628665, 11101361)
[3H]NLX-112 (agonist, full agonist; pKd 8.9; human; PMID 20799027)
[3H]S-15535 (agonist, partial agonist; pKd 5.8-5.9; human; PMID 9550290)
avitriptan (agonist; pKi 7.2; rat; PMID 9050026)
capeserod (agonist, partial agonist; pKi 6.0; human; PMID 12130738)
donitriptan (agonist, full agonist; pKi 7.6; human; PMID 10381763)
flesinoxan (agonist, full agonist; pKi 9.3; human; PMID 9760039)
fluparoxan (agonist, partial agonist; pKi 6.8; human; PMID 10611634)
ipsapirone (agonist, partial agonist; pKi 8.6-8.8; human; PMID 9760039, 9550290)
nafadotride (agonist, full agonist; pKi 7.3; human; PMID 9760039)
ocaperidone (agonist, full agonist; pKi 8.0; human; PMID 9065439)
piribedil (agonist, partial agonist; pKi 6.4; human; PMID 12388666)
quinpirole (agonist, full agonist; pKi 5.8; human; PMID 10431754)
roxindole (agonist, partial agonist; pKi 9.4-9.9; human; PMID 10431754, 12388666)
spiroxatrine (agonist, full agonist; pKi 8.8; human; PMID 9760039)
tandospirone (agonist, full agonist; pKi 8.2; human; PMID 9760039)
ulotaront (agonist; pIC50 5.6; human; PMID 31371483)
zalospirone (agonist, full agonist; pKi 8.1; human; PMID 9760039)
RS-30199 (allosteric modulator, positive; pKi 7.1-7.5; human; PMID 9707291)
(+)-butaclamol (antagonist; pKi 6.4; human; PMID 9760039)
(-)-tertatolol (antagonist; pKi 8.2; human; PMID 9760039, 9067310)
(R)-flurocarazolol (antagonist; pKi 6.5; human; PMID 11512051)
(S)-flurocarazolol (antagonist; pKi 7.5; human; PMID 11512051)
(S)-UH 301 (antagonist; pKi 7.9; human; PMID 9760039)
9-OH-risperidone (antagonist; pKi 6.2; human; PMID 8935801)
p-MPPI (antagonist; pKi 8.4; human; PMID 15628665)
GR 125,743 (antagonist; pKi 7.3; human; PMID 9205951)
GR 218,231 (antagonist; pKi 6.8; human; PMID 10869410)
MPDT (antagonist; pKi 5.8; human; PMID 10715164)
NAN 190 (antagonist; pKi 9.4; human; PMID 9760039)
Rec 15/3079 (antagonist; pKi 9.7; human; PMID 11714892)
SB 272183 (antagonist; pKi 8.0; human; PMID 11454652)
SB 649915 (antagonist; pKi 8.6; human; PMID 15887956)
SB 714786 (antagonist; pKi 6.5; human; PMID 15887956)
SDZ-216525 (antagonist; pIC50 7.8-8.2; human; PMID 9048968)
WAY-100135 (antagonist; pKi 8.0; human; PMID 9550290)
WAY-100635 (antagonist, selective; pKi 7.9-9.2; human; PMID 9760039, 9550290)
[11C]WAY100635 (antagonist; human; PMID 15689356)
[3H]p-MPPF (antagonist; pKd 8.4; human; PMID 15628665)
[3H]WAY100635 (antagonist; pKd 9.5; human; PMID 9048968)
[3H]robalzotan (antagonist; pKd 9.8; human; PMID 9851589)
cyamemazine (antagonist; pKi 6.3; human; PMID 12527336)
methiothepin (antagonist; pKi 7.8-8.1; human; PMID 9760039, 9550290)
p-[18F]MPPF (antagonist; human; PMID 16330560)
pipamperone (antagonist; pKi 5.6; human; PMID 8935801)
propranolol (antagonist; pKi 7.5; human; PMID 9205951)
raclopride (antagonist; pKi 5.2; human; PMID 9760039)
repinotan (antagonist; pKi 9.4; human; PMID 9495870)
ritanserin (antagonist; pIC50 5.2-5.5; human; PMID 9048968)
robalzotan (antagonist, selective; pKi 9.2; human; PMID 9336327)
spiperone (antagonist; pKi 6.7-8.8; human; PMID 1386736, 9760039, 9550290)
tiospirone (antagonist; pKi 8.3; human; PMID 9760039)